Caption: Model for leukotoxin from Aggregatibacter (LtxA)-induced haemolysis. 1 Interaction between LtxA and the erythrocyte membrane leads to an influx of ions and increase in [Ca2+]i. 2 The increase in [Ca2+]i stimulates a Ca2+-activated K+ efflux mediated by the Ca2+-activated K+ channel, KCa3.1. K+–Cl− co-transporters (KCCs) contribute to the K+ efflux. Initially, the K+ efflux exceeds the influx of ions leading to osmotically obliged H2O efflux and volume reduction. ATP is released from the cell through a yet unknown pathway and activates P2X receptors on the erythrocyte membrane, which is required for the full haemolytic effect of LtxA. In addition, activation of pannexin channels is also necessary for LtxA-induced haemolysis. 3 Later, the influx of ions exceeds the efflux of K+ resulting in osmotically obliged H2O influx and cell swelling. Finally, the erythrocyte lyses. (Reproduced from [] with permission from John Wiley and Sons.)
Paper: Blood cells: an historical account of the roles of purinergic signalling. Geoffrey Burnstock. Purinergic Signal. 2015 Dec;11(4):411-434. PMC4648797, F3
Pathway figure: Model for leukotoxin from Aggregatibacter (LtxA)-induced haemolysis
